Caption: SRF regulates PRGs by virtue of association with different cofactors. In the absence of signaling (serum starvation) MAL can associate with G-actin, which prevents its nuclear residency as well as transcriptional activity. Upon signaling with serum via the Rho pathway, MAL dissociates from actin, which enhances its nuclear import and transcriptional activity, resulting in its recruitment to target genes. Concomitantly, actin polymerization is enhanced under these conditions. These changes in cytoskeletal organization are associated with proliferation, metastasis. In cardiac muscle cells, SRF can associate with other MRTF family cofactors (e.g., Myocardin) and regulate cardiac responses. In T cells, SRF associates with the NURF chromatin remodeling complex and regulates thymocyte development. In neuronal cells, SRF and its co-factors or CREB regulate different sets of genes to regulate neuronal plasticity versus survival respectively. Note, not all cofactors associate with SRF at the same time in same cells. For the sake of simplicity, only the MRTF/MKL cofactors are shown. The basal transcriptional machinery, comprising of general transcription factors is indicated by the light blue oval.
Paper: Regulation of Primary Response Genes. Trent Fowler, et al. Mol Cell. ;44(3):348-360. PMC3212756, F2
Pathway figure: Regulation of Primary Response Genes
